One lipid class (a kind of Ganglioside GM3), from SwissLipids.
SMILES: O([C@@H]1[C@H]([C@H](O[C@@H]2[C@H](O[C@@H](OC[C@@H]([C@@H](/C=C/CCCCCCCCCCCCCCC)O)NC(=O)*)[C@@H]([C@H]2O)O)CO)O[C@@H]([C@@H]1O)CO)O)[C@]3(O[C@]([C@@H]([C@H](C3)O)NC(C)=O)([C@@H]([C@@H](CO)O)O)[H])C([O-])=O

Together, these records describe Ganglioside GM3(d20:1(4E)).